Pathway figure: PRb/E2F pathway regulates cell cycle progression
Paper: Lamina-associated polypeptide (LAP)2α and other LEM proteins in cancer biology. Andreas Brachner, et al. Adv Exp Med Biol. ;773:143-163. PMC4333762, Figure 3
Text mining of the figure suggests these Homo sapiens genes: CDK2, CDK4, E2F1, E2F2, E2F3, E2F4, E2F5, E2F6, E2F7

Caption: The pRb/E2F pathway regulates cell cycle progression. The scheme depicts major upstream regulators of pRb and downstream effectors, as well as important pro-proliferative and anti-proliferative feedback mechanisms upon transition from a resting (G0) to a proliferating state and during G1 to S-phase progression. The potential role of nucleoplasmic LAP2α-lamin A/C complexes in the pRb regulatory network is indicated.
